A KEGG ortholog group

[Reactions catalysed]
* Reduced FMN + NAD+ <=> FMN + NADH + H+ (R05705)
* Reduced riboflavin + NADP+ <=> Riboflavin + NADPH + H+ (R05707)
* Reduced riboflavin + NAD+ <=> Riboflavin + NADH + H+ (R09750)

[Pathways]
* Riboflavin metabolism (map00740)
* Metabolic pathways (map01100)

[Functional classification]
* Enzymes > 1. Oxidoreductases > 1.5  Acting on the CH-NH group of donors > 1.5.1  With NAD+ or NADP+ as acceptor > 1.5.1.41  riboflavin reductase [NAD(P)H]

This ortholog is NAD(P)H-flavin reductase.
KEGG ortholog K05368
Symbol: fre, ubiB
EC: 1.5.1.41

[Genes in model organisms]
* Escherichia coli K-12 MG1655: fre

[Cross-references]
* COG: COG0543
* GO: 0052875

[References]
* Spyrou G et al. Characterization of the flavin reductase gene (fre) of Escherichia coli and construction of a plasmid for overproduction of the enzyme. J Bacteriol 173:3673-9 (1991) PMID:2050627
